Possible Homo sapiens genes, matched automatically to the figure's text: MDM2, MDM4, FAS, BAX, ATG7, IPMK, PTEN, PDK1

Caption: The nuclear PIPn-p53 signalosome in regulating cell motility. This schematic illustrates the pivotal role of the nuclear PIPn-p53 signalosome in regulating both p53WT and p53MT functions, with direct implications for cell motility. Under normal conditions, p53WT is unstable due to its interaction with MDM2/4, leading to its ubiquitination and degradation. In response to stress, class I PITPα/β shuttles PI to the nucleus with p53WT, forming the PIPn-p53 signalosome. The binding of PtdIns(4,5)P2 recruits sHSPs, stabilizing p53 and facilitating tetramer assembly. As a transcription factor, p53WT activates genes that regulate cell cycle arrest, senescence, DNA repair, metabolism, autophagy, and apoptosis. In contrast, p53MT forms a constitutive complex with PIPns, creating the PIPn-p53 signalosome. Upon stress, nuclear targeting of class I PITPα/β enhances this signalosome formation, further stabilizing p53MT. This also induces the generation of the PtdIns(3,4,5)P3 pathway linked to p53MT, leading to de novo activation of the nuclear AKT pathway, which drives oncogenesis, such as cancer cell survival, proliferation, migration, invasion, and chemoresistance. This graphical abstract underscores the central role of the nuclear PIPn-p53 signalosome in modulating p53-mediated cellular functions, including cell motility. The figure was created using BioRender
Paper: The nuclear phosphoinositide-p53 signalosome in the regulation of cell motility. Xiaoting Hou, et al. Protein Cell. 2025 Oct;16(10). PMC12578289, F5
Pathway figure: Nuclear PIPn-p53 signalosome in regulating cell motility
